IRF3 (interferon regulatory factor 3)
Homo sapiens, CollecTRI2

Regulator class: DNA-binding transcription factor
Content: signed links from curated resources and from text mining of abstracts (ExTRI2); counts in brackets are statements of an increase or a decrease

Activated targets (153):
- ABCC2: ExTRI2, TRRUST, SIGNOR, GEREDB (7 up, 0 down); PMID 15185298
- ACOD1: ExTRI2; PMID 35769880
- ACTA1: ExTRI2 (3 up, 0 down); PMID 26611114, 28192879
- ANKRD1 (ankyrin repeat domain 1): ExTRI2; PMID 29371118
- APOBEC3A: ExTRI2; PMID 34389714
- APOL1: ExTRI2; PMID 31664093
- ASF1A: ExTRI2; PMID 27596240
- ATF3: ExTRI2; PMID 28004841
- B2M: ExTRI2; PMID 12480693
- BAX: ExTRI2 (2 up, 0 down); PMID 27447882, 20360684
- BMPR2: ExTRI2 (2 up, 0 down); PMID 36685041
- BST2: ExTRI2 (5 up, 0 down); PMID 24036213, 22301143
- CARD10: ExTRI2; PMID 33806598
- CASP3: ExTRI2 (2 up, 0 down); PMID 27447882, 28018864
- CASP8: ExTRI2 (2 up, 0 down); PMID 28018864, 28409399
- CCL19: ExTRI2, CytReg, NTNU Curated (3 up, 0 down); PMID 17182562
- CCL2: ExTRI2, TRRUST, CytReg (9 up, 1 down); PMID 20483755, 35686918, 19124752, 29632147, 28363903, 22311354, 30932349
- CCL22: ExTRI2 (2 up, 0 down); PMID 37990062
- CCL3: ExTRI2, CytReg (6 up, 1 down); PMID 20483755, 33050324, 32751118, 28363903
- CCL4: ExTRI2 (2 up, 0 down); PMID 32508531, 18715932
- CCL5: ExTRI2, TRRUST, CytReg (57 up, 2 down); PMID 10385645, 20483755, 11413310, 17652396, 12388374, 10938111, 9891032, 12917470 and 36 more
- CD163: ExTRI2; PMID 35053345
- CD274: ExTRI2 (8 up, 0 down); PMID 35006619, 35320358, 30737234, 31676679, 34321242, 35692503, 33479394, 34986380
- CD38: ExTRI2; PMID 37154056
- CD86: ExTRI2; PMID 27546168
- CDKN1A: ExTRI2, NTNU Curated (2 up, 1 down); PMID 19129183, 21133648, 32284536, 21466819
- CEACAM1: ExTRI2 (2 up, 0 down); PMID 27634893, 27264178
- CMPK2: ExTRI2; PMID 34705862
- COL1A1: ExTRI2 (2 up, 0 down); PMID 26611114
- CRYGEP: ExTRI2; PMID 34938730
- CSF3: ExTRI2; PMID 26418032
- CXADR: ExTRI2; PMID 33259866
- CXCL1: ExTRI2, GEREDB (5 up, 1 down); PMID 16502342, 22208359, 29791907, 25471749
- CXCL10: ExTRI2, TRRUST, CytReg, GEREDB, DoRothEA_A (39 up, 1 down); PMID 18691624, 24257594, 16253303, 19541850, 20483755, 23405030, 12821121, 16490936 and 31 more
- CXCL16: ExTRI2 (3 up, 0 down); PMID 38186269, 32532953
- CXCL8: ExTRI2, CytReg (5 up, 2 down); PMID 20483755, 17035306, 22208359, 23512614, 26418032, 18198374, 31443599
- CXCL9: ExTRI2 (2 up, 0 down); PMID 29321276, 19426678
- CXCR3: ExTRI2; PMID 34527676
- DDX3X: ExTRI2 (2 up, 0 down); PMID 24180280
- DUOX2: ExTRI2; PMID 37330147
- EIF2AK2: ExTRI2; PMID 23946454
- FCHSD2: ExTRI2; PMID 37224049
- FOXP3: ExTRI2; PMID 36126994
- GLI3: ExTRI2; PMID 35937499
- GZMB: ExTRI2 (2 up, 1 down); PMID 25777301, 24368188, 27641636
- HAO1: ExTRI2; PMID 35739335
- HNRNPM: ExTRI2; PMID 21936899
- ICAM1: ExTRI2 (4 up, 0 down); PMID 28302626, 28115514, 16911361
- IDO1: ExTRI2; PMID 17626075
- IFI27: ExTRI2 (2 up, 0 down); PMID 24727952, 25503978
- IFIH1: ExTRI2 (3 up, 0 down); PMID 17475649, 28760879, 19890046
- IFIT1: ExTRI2, GEREDB (11 up, 1 down); PMID 11991981, 18272581, 29084253, 23596302, 12829834, 25503978, 20631144, 15767394 and 5 more
- IFIT1B: ExTRI2 (5 up, 0 down); PMID 18272581, 26100021, 21810534, 32033247, 22345436
- IFIT2: ExTRI2, GEREDB (8 up, 1 down); PMID 11355893, 18272581, 23596302, 12829834, 20631144, 26100021, 18272195, 18927610 and 2 more
- IFITM1 (interferon induced transmembrane protein 1): ExTRI2; PMID 37968723
- IFITM3: ExTRI2 (2 up, 0 down); PMID 26600246, 21936899
- IFNA1: ExTRI2, TRRUST, CytReg, DoRothEA_A (114 up, 4 down); PMID 12242290, 15331713, 10692430, 11303025, 10938111, 11473119, 19349300, 17785777 and 97 more
- IFNA14: ExTRI2, CytReg (3 up, 0 down); PMID 19349300, 11303025, 10938111
- IFNA2 (interferon alpha 2): ExTRI2, CytReg (10 up, 1 down); PMID 10692430, 11473119, 19349300, 10938111, 24185615, 12821121, 10200596, 24043884
- IFNA4: ExTRI2, CytReg (23 up, 2 down); PMID 10692430, 17785777, 9786932, 9446577, 16380379, 11846978, 11884139, 12821121 and 5 more
- IFNA5: ExTRI2, CytReg (3 up, 0 down); PMID 12242290, 19349300
- IFNA7: ExTRI2, CytReg (3 up, 0 down); PMID 19349300, 12821121, 10938111
- IFNA8: ExTRI2 (2 up, 0 down); PMID 25810395, 18548002
- IFNB1 (interferon beta 1): ExTRI2, TRRUST, GOA, SIGNOR, CytReg, GEREDB, NTNU Curated, DoRothEA_A (402 up, 54 down); PMID 12077266, 17496231, 23096996, 10848607, 15955070, 16125763, 17079305, 19541850 and 361 more
- IFNE: ExTRI2; PMID 31520463
- IFNG: ExTRI2, GOA (7 up, 2 down); PMID 9660935, 28651122, 24368188, 27641636, 31862453, 30451651, 17360955
- IFNK: ExTRI2 (2 up, 0 down); PMID 37598867, 31520463
- IFNL1: ExTRI2, TRRUST, CytReg (11 up, 0 down); PMID 17785777, 19570999, 23405030, 29084253, 19124752, 25473098, 27456172, 31690057 and 2 more
- IFNL3: ExTRI2, CytReg (3 up, 0 down); PMID 17785777, 22685015
- IFNL4: ExTRI2; PMID 26684959, 31776283
- IGKV1-27: ExTRI2; PMID 15767394
- IKBKG (inhibitor of nuclear factor kappa B kinase regulatory subunit gamma): ExTRI2; PMID 28392573
- IL10: ExTRI2 (7 up, 1 down); PMID 18362887, 22330073, 22208359, 20399962, 35053345, 25101570, 36414191
- IL12A (interleukin 12A): ExTRI2, CytReg (11 up, 4 down); PMID 16219795, 19164128, 16824573, 21550664
- IL12B: ExTRI2 (2 up, 0 down); PMID 22610141, 19426678, 28827286, 21550664
- IL12RB1: ExTRI2; PMID 15345588
- IL15: ExTRI2, CytReg (4 up, 0 down); PMID 12821121, 10906187, 24368188, 31072630
- IL20: ExTRI2; PMID 34698806
- IL23A: ExTRI2, CytReg, NTNU Curated (7 up, 2 down); PMID 22127978, 18802055, 21550664, 21810534, 22911673
- IL27: ExTRI2, CytReg (15 up, 0 down); PMID 17548596, 20083668, 21550664, 19426678, 22911673
- IL33: ExTRI2 (8 up, 0 down); PMID 36711701, 22634618, 31810599, 36414191, 27826297
- IL6: ExTRI2, SIGNOR, CytReg (15 up, 2 down); PMID 27337441, 20483755, 23803413, 22208359, 24140628, 19426678, 37777633, 24368188 and 4 more
- IRF1: ExTRI2; PMID 28581456, 22305622
- IRF7: ExTRI2, TRRUST, GEREDB, DoRothEA_A (8 up, 1 down); PMID 20483755, 15367631, 15664995, 27122612, 21567079, 18792393, 17301153, 23152520 and 3 more
- IRF9: ExTRI2; PMID 25896227
- ISG15: ExTRI2, GOA, NTNU Curated (16 up, 2 down); PMID 8524823, 12604599, 19367472, 9446577, 10048763, 26833585, 9566918, 24198409 and 9 more
- ISG20: ExTRI2 (2 up, 0 down); PMID 21832855
- KDR: ExTRI2; PMID 30932349
- LGALS9: ExTRI2, GEREDB (6 up, 0 down); PMID 17449641, 22027828
- MAVS (mitochondrial antiviral signaling protein): ExTRI2, TRRUST; PMID 18207245, 25232931, 24710104
- MIR708: ExTRI2; PMID 37224049
- MMP13: ExTRI2; PMID 23334990
- MMP3: ExTRI2; PMID 20483755
- MMP9: ExTRI2 (2 up, 0 down); PMID 20483755, 31887080
- MPO: ExTRI2; PMID 22188870
- MRC1: ExTRI2; PMID 36414191
- MSR1: ExTRI2; PMID 35053345
- MST1: ExTRI2; PMID 28698384
- MX1: ExTRI2; PMID 31781113, 20501517
- MYD88: ExTRI2 (2 up, 1 down); PMID 32373114, 23106696
- NLRP12: ExTRI2; PMID 34956178
- NLRP3: ExTRI2 (5 up, 1 down); PMID 31121492, 37018971, 37230431, 37784263, 34933200
- NOS2: ExTRI2 (11 up, 2 down); PMID 22331441, 24044884, 24760149, 37059259, 30189760, 30934890, 21471724, 33708257 and 2 more
- OAS1: ExTRI2 (2 up, 0 down); PMID 27122612, 22305622
- OASL: ExTRI2 (3 up, 0 down); PMID 19203244, 33476694, 21835140
- ORMDL3: ExTRI2 (5 up, 0 down); PMID 28336364, 30009792
- PELI1: ExTRI2; PMID 21204785
- PFKFB3 (6-phosphofructo-2-kinase/fructose-2,6-biphosphatase 3): ExTRI2; PMID 37714438
- PGLYRP2: ExTRI2; PMID 19799901
- PLSCR1: ExTRI2 (3 up, 0 down); PMID 25658875
- PMAIP1 (phorbol-12-myristate-13-acetate-induced protein 1): ExTRI2, NTNU Curated (7 up, 0 down); PMID 21816905, 19152337, 21698224, 22090144, 16832344
- PPP1R15A (protein phosphatase 1 regulatory subunit 15A): ExTRI2; PMID 28100675
- PPP2R1A: ExTRI2; PMID 35320000
- PPP2R1B: ExTRI2 (2 up, 0 down); PMID 35320000
- PRDM1 (PR/SET domain 1): ExTRI2; PMID 34956178
- PSMA6 (proteasome 20S subunit alpha 6): ExTRI2; PMID 26833585
- PSME2 (proteasome activator subunit 2): ExTRI2; PMID 20501517
- PTGES: ExTRI2; PMID 24870145
- PTGS2: ExTRI2 (3 up, 0 down); PMID 24870145, 24044884, 17920563
- PVR: ExTRI2 (2 up, 0 down); PMID 36251580, 23349877
- RAE1: ExTRI2 (2 up, 0 down); PMID 36483558, 24590060
- RIGI: ExTRI2 (5 up, 0 down); PMID 27662626, 21567079, 35395767, 19890046
- RPTOR: ExTRI2; PMID 32135578
- RSAD2: ExTRI2 (3 up, 2 down); PMID 23596302, 27456665, 26100021, 16849320, 32156810
- RYK: ExTRI2; PMID 30932349
- S100A1: ExTRI2; PMID 38011564
- SAMHD1: ExTRI2 (6 up, 0 down); PMID 27411355
- SARM1: ExTRI2; PMID 35947948
- SELE: ExTRI2; PMID 29791907
- SELP: ExTRI2; PMID 35732862
- SEMA4D: ExTRI2; PMID 29618514
- SLC15A3 (solute carrier family 15 member 3): ExTRI2; PMID 29991810
- SLC7A11: ExTRI2; PMID 35227883
- SNAI1: ExTRI2; PMID 34379517
- SOCS1: ExTRI2 (2 up, 0 down); PMID 32885594, 30470758
- SOCS2: ExTRI2, TRRUST, SIGNOR (5 up, 0 down); PMID 22291912
- STAT1 (signal transducer and activator of transcription 1): ExTRI2 (2 up, 0 down); PMID 24140628, 22837208
- TBK1: ExTRI2 (2 up, 0 down); PMID 37222520, 29751576
- TGFB1: ExTRI2; PMID 18988918
- TGFBR2: ExTRI2; PMID 28192879
- TLR3: ExTRI2, TRRUST; PMID 22208359, 18713996
- TLR4: ExTRI2, TRRUST; PMID 22208359, 25294957
- TNF: ExTRI2, CytReg (12 up, 3 down); PMID 18713975, 22208359, 18617992, 28363903, 19426678, 19124752, 22311354, 23512614 and 5 more
- TNFAIP3 (TNF alpha induced protein 3): ExTRI2; PMID 31383857
- TNFSF10: ExTRI2, CytReg, NTNU Curated (9 up, 1 down); PMID 15994827, 28409399, 25503978, 25950488, 18216110
- TP63: NTNU Curated; PMID 16618808
- TRAF5: ExTRI2; PMID 20161788
- TREM2: ExTRI2; PMID 31283973
- TSLP: ExTRI2 (9 up, 0 down); PMID 23213237, 17617600, 23321204, 27826297, 21716324
- USP18: ExTRI2, NTNU Curated (3 up, 0 down); PMID 11854279
- VCAM1: ExTRI2; PMID 28115514
- ZBP1 (Z-DNA binding protein 1): ExTRI2; PMID 37725754
- ZC3H12A: ExTRI2; PMID 31383857

Repressed targets (34):
- IL1B (interleukin 1 beta): ExTRI2 (2 up, 2 down); PMID 22208359, 23141143, 30451651, 25748836
- TNFSF18 (TNF superfamily member 18): ExTRI2 (0 up, 2 down); PMID 33072079
- UCP1 (uncoupling protein 1): ExTRI2; PMID 32242025
- BIRC3 (baculoviral IAP repeat containing 3): ExTRI2; PMID 25950488
- NFKBIA (NFKB inhibitor alpha): ExTRI2; PMID 28122305
- GPR146 (G protein-coupled receptor 146): ExTRI2, Pavlidis2021 (1 up, 1 down); PMID 28464285
- ZC3HAV1 (zinc finger CCCH-type containing, antiviral 1): ExTRI2 (4 up, 1 down); PMID 20048147
- WWTR1 (WW domain containing transcription regulator 1): ExTRI2; PMID 35941675
- SMAD3 (SMAD family member 3): ExTRI2 (1 up, 1 down); PMID 25526531, 28192879
- IL23R (interleukin 23 receptor): ExTRI2; PMID 23918362
- AKT1 (AKT serine/threonine kinase 1): ExTRI2 (1 up, 2 down); PMID 22208359, 35088922, 26282175
- VEGFA (vascular endothelial growth factor A): ExTRI2 (0 up, 2 down); PMID 17079482, 23512614
- PRNP (prion protein (Kanno blood group)): ExTRI2; PMID 22379081
- CDK2 (cyclin dependent kinase 2): NTNU Curated; PMID 12732645
- CDKN2A (cyclin dependent kinase inhibitor 2A): ExTRI2; PMID 31281243
- TRIM69 (tripartite motif containing 69): ExTRI2; PMID 33735323
- YAP1 (Yes1 associated transcriptional regulator): ExTRI2 (3 up, 1 down); PMID 29339449, 33292210, 28698384
- IL1RN (interleukin 1 receptor antagonist): ExTRI2 (1 up, 1 down); PMID 31865314, 22208359
- IL1A (interleukin 1 alpha): ExTRI2; PMID 22208359
- BCL2 (BCL2 apoptosis regulator): ExTRI2 (0 up, 2 down); PMID 27447882, 25950488
- PRKCE (protein kinase C epsilon): ExTRI2; PMID 25950488
- MYC (MYC proto-oncogene, bHLH transcription factor): ExTRI2; PMID 27183205
- PURA (purine rich element binding protein A): ExTRI2, TRRUST, TFactS, DoRothEA_A (0 up, 4 down); PMID 21062477
- PML (PML nuclear body scaffold): ExTRI2 (2 up, 1 down); PMID 18056437, 31281243
- TP53 (tumor protein p53): ExTRI2 (2 up, 1 down); PMID 31281243, 16513254, 24248600
- IL17A (interleukin 17A): ExTRI2 (1 up, 5 down); PMID 23918362, 27641636, 22911673
- SLC2A4 (solute carrier family 2 member 4): ExTRI2; PMID 27400129
- HAVCR2 (hepatitis A virus cellular receptor 2): ExTRI2; PMID 24368188
- CXCL13 (C-X-C motif chemokine ligand 13): ExTRI2; PMID 30451651
- PPARG (peroxisome proliferator activated receptor gamma): ExTRI2, GEREDB (2 up, 3 down); PMID 20670634, 24596398, 34091599
- ARG1 (arginase 1): ExTRI2 (1 up, 1 down); PMID 36010574, 36414191
- MMP2 (matrix metallopeptidase 2): ExTRI2; PMID 17079482
- RXRA (retinoid X receptor alpha): ExTRI2 (0 up, 3 down); PMID 17074929
- TRIM24 (tripartite motif containing 24): ExTRI2; PMID 32324863

Targets with no sign in the literature, given a positive sign by the database's default rules (18):
- AADAT (aminoadipate aminotransferase): ExTRI2; PMID 37328804
- AZI2 (5-azacytidine induced 2): ExTRI2; PMID 17982077
- BLK (BLK proto-oncogene, Src family tyrosine kinase): ExTRI2; PMID 37871014
- CALD1 (caldesmon 1): ExTRI2; PMID 25724934
- CXCL11 (C-X-C motif chemokine ligand 11): ExTRI2; PMID 17652396
- DUSP1 (dual specificity phosphatase 1): ExTRI2; PMID 22330073
- GOSR1 (golgi SNAP receptor complex member 1): ExTRI2; PMID 17548596
- IFIT3 (interferon induced protein with tetratricopeptide repeats 3): ExTRI2; PMID 20501517
- IL37 (interleukin 37): ExTRI2; PMID 22127978
- IRF5 (interferon regulatory factor 5): ExTRI2, TRRUST; PMID 20483755, 21133648
- IRGM (immunity related GTPase M): ExTRI2; PMID 31988106
- MIR301A (microRNA 301a): ExTRI2; PMID 24035358
- PLAU (plasminogen activator, urokinase): ExTRI2; PMID 34852179
- SP110 (SP110 nuclear body protein): ExTRI2; PMID 31988106
- SQSTM1 (sequestosome 1): ExTRI2; PMID 35100065
- SRA1 (steroid receptor RNA activator 1): ExTRI2; PMID 11461075
- TNPO1 (transportin 1): TRRUST; PMID 20483755
- TRAF3 (TNF receptor associated factor 3): ExTRI2; PMID 25232931
